Nfyb: innate immunity interactions
Curated in InnateDB. Organism: Mus musculus.

DNAJB1 interacts with Nfyb (physical association; DNAJB1 dna). electrophoretic mobility supershift assay, B cell, B-lymphoma cell line, PMID 11306579
HSPA1A interacts with Nfyb (physical association; HSPA1A dna). electrophoretic mobility supershift assay, B cell, B-lymphoma cell line, PMID 11306579